AT2G23445
Organism: Arabidopsis thaliana

Receptors in cell-cell communication lists:
AT1G72180: listed by PlantPhoneDB; from literature
XIP1: listed by PlantPhoneDB; from literature